EC 3.5.1.115: mycothiol S-conjugate amidase

Class: Hydrolases (EC 3.-.-.-) > Acting on carbon-nitrogen bonds, other than peptide bonds (EC 3.5.-.-) > In linear amides (EC 3.5.1.-)
Reaction catalysed:
- mycothiol S-conjugate + H2O = an N-acetyl-L-cysteine-S-conjugate + 1D-myo-inositol 2-amino-2-deoxy-alpha-D-glucopyranoside
Rhea reactions: mycothiol S-conjugate + H2O = an N-acetyl-L-cysteine-S-conjugate + 1D-myo-inositol 2-amino-2-deoxy-alpha-D-glucopyranoside (RHEA:36543)
Comments:
- The enzyme that is found in actinomycetes is involved in the detoxification of oxidizing agents and electrophilic antibiotics.
- The enzyme has low activity with 1-O-(2-acetamido-2-deoxy-alpha-D-glucopyranosyl)-1D-myo-inositol as substrate (cf. EC 3.5.1.103).
Cofactors recorded on its proteins: Fe(2+) (4)

Swiss-Prot proteins (4 in 4 organisms):
- Mycobacterium tuberculosis (strain ATCC 25618 / H37Rv): mca (P9WJN1)
- Mycobacterium tuberculosis (strain CDC 1551 / Oshkosh): mca (P9WJN0)
- Mycolicibacterium smegmatis (strain ATCC 700084 / mc(2)155) (Mycobacterium smegmatis): mca (A0R2W9)
- Streptomyces coelicolor (strain ATCC BAA-471 / A3(2) / M145): mca (Q9ADK0)
